GABA-A (a1-b1-g2) receptor
Type: complex
Organism: Homo sapiens
Identifier: SIGNOR-C330
Members: GABRA1, GABRB1, GABRG2

Curated causal relations that act on it:
- Oxytocin (Oxytocin-neurophysin 1 proprotein) up-regulates GABA-A (a1-b1-g2) receptor (complex) (indirect).
  Evidence (PMID 33536967; Homo sapiens): OT inhibits corticotropin-releasing factor (CRF) mRNA expression at the hypothalamus, resulting in antistress and anti-anxiety effects  It has been demonstrated that the inhibitory effect of OT on CRF mRNA expression is not a direct one on CRF neurons. GABAergic neurons are present in the surroundings of the PVN (peri-PVN). These GABA-projecting neurons into the PVN inhibits CRF expression via GABAA receptors
- DGC (complex: DTNB, DMD, LAMA2, NOS1, CAV3, SGCG, SNTA1, SNTB2, SNTB1, DAG1, SGCB, SGCA, SGCD, SNTG1, SNTG2, DTNA) up-regulates the quantity of GABA-A (a1-b1-g2) receptor (complex) by binding.
  Evidence (PMID 22626542; Homo sapiens, neuron, glial cell): In brain, the DGC is involved in the organisation of GABA(A) receptors (GABA(A)Rs) and aquaporin-4 (AQP4)-containing protein complexes in neurons and glia, respectively. DGC-like complexes function in the postsynaptic clustering and stabilisation of GABAARs in a subset of inhibitory GABAergic synapses.
- Quazepam (chemical) up-regulates the activity of GABA-A (a1-b1-g2) receptor (complex) by chemical activation.
  Evidence (PMID 18790874; Homo sapiens, central nervous system; brain): The BZ-sensitive GABAA-Rs can be further subdivided, in that receptors containing the alpha1 subunit have a higher sensitivity to a subpopulation of BZ site ligands, the benzodiazepines quazepam and cinolazepam (Sieghart, 1989) or nonbenzodiazepines such as zolpidem (an imidazopyridine) and a few others, including CL218-872 (triazolopyridazine), zaleplon, and indiplon, and abecarnil (β-carboline), (Olsen and Gordey, 2000; Korpi et al., 2002; Sieghart and Ernst, 2005).
- beta-carboline (chemical) up-regulates the activity of GABA-A (a1-b1-g2) receptor (complex) by chemical activation.
  Evidence (PMID 18790874; Homo sapiens, central nervous system; brain): The BZ-sensitive GABAA-Rs can be further subdivided, in that receptors containing the alpha1 subunit have a higher sensitivity to a subpopulation of BZ site ligands, the benzodiazepines quazepam and cinolazepam (Sieghart, 1989) or nonbenzodiazepines such as zolpidem (an imidazopyridine) and a few others, including CL218-872 (triazolopyridazine), zaleplon, and indiplon, and abecarnil (β-carboline), (Olsen and Gordey, 2000; Korpi et al., 2002; Sieghart and Ernst, 2005).
- cinolazepam (chemical) up-regulates the activity of GABA-A (a1-b1-g2) receptor (complex) by chemical activation.
  Evidence (PMID 18790874; Homo sapiens, central nervous system; brain): The BZ-sensitive GABAA-Rs can be further subdivided, in that receptors containing the alpha1 subunit have a higher sensitivity to a subpopulation of BZ site ligands, the benzodiazepines quazepam and cinolazepam (Sieghart, 1989) or nonbenzodiazepines such as zolpidem (an imidazopyridine) and a few others, including CL218-872 (triazolopyridazine), zaleplon, and indiplon, and abecarnil (β-carboline), (Olsen and Gordey, 2000; Korpi et al., 2002; Sieghart and Ernst, 2005).
- diazepam (chemical) up-regulates the activity of GABA-A (a1-b1-g2) receptor (complex) by chemical activation.
  Evidence (PMID 18790874; Homo sapiens, central nervous system; brain): The traditional BZ site agonists (GABA-enhancing CNS depressants such as diazepam) are active on the GABAA-Rs containing a gamma2 subunit (Pritchett et al., 1989), a beta subunit, and one of the alpha subunits, alpha1, 2, 3, or 5.
- gamma-aminobutyric acid (small molecule) up-regulates the activity of GABA-A (a1-b1-g2) receptor (complex) by chemical activation.
  Evidence (PMID 18790874; Homo sapiens; brain): Gamma-Aminobutyric acid (GABA1), the major inhibitory neurotransmitter in the brain, exerts its action via ionotropic GABAA and metabotropic GABAB receptors. GABAA receptors (GABAA-Rs) are the major inhibitory receptors in the central nervous system (CNS).
- hydrogencarbonate (small molecule) up-regulates the activity of GABA-A (a1-b1-g2) receptor (complex) by chemical activation.
  Evidence (PMID 26136660; Homo sapiens, neuron): The raise in the intracellular bicarbonate concentration may augment the depolarizing efflux of bicarbonate upon activation of GABAA receptors; however, both transporters also extrude chloride and thereby increase the gradient for a hyperpolarizing chloride current.
- triazolopyridazine (chemical) up-regulates the activity of GABA-A (a1-b1-g2) receptor (complex) by chemical activation.
  Evidence (PMID 18790874; Homo sapiens, central nervous system; brain): The BZ-sensitive GABAA-Rs can be further subdivided, in that receptors containing the alpha1 subunit have a higher sensitivity to a subpopulation of BZ site ligands, the benzodiazepines quazepam and cinolazepam (Sieghart, 1989) or nonbenzodiazepines such as zolpidem (an imidazopyridine) and a few others, including CL218-872 (triazolopyridazine), zaleplon, and indiplon, and abecarnil (β-carboline), (Olsen and Gordey, 2000; Korpi et al., 2002; Sieghart and Ernst, 2005).
- zaleplon (chemical) up-regulates the activity of GABA-A (a1-b1-g2) receptor (complex) by chemical activation.
  Evidence (PMID 18790874; Homo sapiens, central nervous system; brain): The BZ-sensitive GABAA-Rs can be further subdivided, in that receptors containing the alpha1 subunit have a higher sensitivity to a subpopulation of BZ site ligands, the benzodiazepines quazepam and cinolazepam (Sieghart, 1989) or nonbenzodiazepines such as zolpidem (an imidazopyridine) and a few others, including CL218-872 (triazolopyridazine), zaleplon, and indiplon, and abecarnil (β-carboline), (Olsen and Gordey, 2000; Korpi et al., 2002; Sieghart and Ernst, 2005).
- zolpidem (chemical) up-regulates the activity of GABA-A (a1-b1-g2) receptor (complex) by chemical activation.
  Evidence (PMID 18790874; Homo sapiens, central nervous system; brain): The BZ-sensitive GABAA-Rs can be further subdivided, in that receptors containing the alpha1 subunit have a higher sensitivity to a subpopulation of BZ site ligands, the benzodiazepines quazepam and cinolazepam (Sieghart, 1989) or nonbenzodiazepines such as zolpidem (an imidazopyridine) and a few others, including CL218-872 (triazolopyridazine), zaleplon, and indiplon, and abecarnil (β-carboline), (Olsen and Gordey, 2000; Korpi et al., 2002; Sieghart and Ernst, 2005).
- GABRA1 (Gamma-aminobutyric acid receptor subunit alpha-1) is a component of GABA-A (a1-b1-g2) receptor (complex).
  Evidence (PMID 18790874; Homo sapiens, central nervous system; brain, See table 3 for identified complexes): The assembly of GABAA-R as heteropentamers produces complex subtype heterogeneity in structure, which is the major determinant of their pharmacological profile. Evidence is greatly in favor of a pentameric receptor and most GABAA-R subtypes are formed from two copies of a single alpha, two copies of a single beta, and one copy of another subunit, such as gamma, delta, or epsilon.
- GABRB1 (Gamma-aminobutyric acid receptor subunit beta-1) is a component of GABA-A (a1-b1-g2) receptor (complex).
  Evidence (PMID 18790874; Homo sapiens, central nervous system; brain, See table 3 for identified complexes): The assembly of GABAA-R as heteropentamers produces complex subtype heterogeneity in structure, which is the major determinant of their pharmacological profile. Evidence is greatly in favor of a pentameric receptor and most GABAA-R subtypes are formed from two copies of a single alpha, two copies of a single beta, and one copy of another subunit, such as gamma, delta, or epsilon.
- GABRG2 (Gamma-aminobutyric acid receptor subunit gamma-2) is a component of GABA-A (a1-b1-g2) receptor (complex).
  Evidence (PMID 18790874; Homo sapiens, central nervous system; brain, See table 3 for identified complexes): The assembly of GABAA-R as heteropentamers produces complex subtype heterogeneity in structure, which is the major determinant of their pharmacological profile. Evidence is greatly in favor of a pentameric receptor and most GABAA-R subtypes are formed from two copies of a single alpha, two copies of a single beta, and one copy of another subunit, such as gamma, delta, or epsilon.